superpathway of polyamine biosynthesis I

Organisms with evidence: Solanum lycopersicum, Saccharomyces cerevisiae, Homo sapiens, Agrobacterium tumefaciens, Arabidopsis thaliana, Bacillus subtilis, Lathyrus oleraceus, Pseudomonas aeruginosa, Avena sativa, Brassica juncea, Escherichia coli str. K-12 substr. MG1655, Campylobacter jejuni subsp. jejuni 81116, Thermococcus kodakarensis KOD1, Bacillus subtilis subsp. subtilis str. 168, Datura stramonium, Capsicum annuum, Pseudoselenomonas ruminantium, Aliivibrio salmonicida LFI1238, Streptomyces coelicolor A3(2), Streptomyces pilosus
Source: MetaCyc
The source copy stores no step order; order and directions below are inferred from shared metabolites.

Reaction steps:
1. urea + L-ornithine <=> H2O + L-arginine (EC 3.5.3.1; ARGINASE-RXN)
   enzyme: arginase [Solanum lycopersicum], encoded by ARG2 (Q5UNS1), ARG1 (Q5UNS2)
   enzyme: arginase, gene not recorded; cofactors: Mn2+; inhibited by L-ornithine (competitive)
   enzyme: arginase [Saccharomyces cerevisiae], encoded by CAR1 (YPL111W); cofactors: Zn2+, Mn2+
   enzyme: arginase [Homo sapiens], encoded by ARG2 (P78540); cofactors: Mn2+; inhibited by L-citrulline (noncompetitive), L-norvaline (noncompetitive), L-valine (noncompetitive), L-isoleucine (noncompetitive), L-proline (noncompetitive), L-leucine (competitive), boric acid (noncompetitive); located in mitochondrion
   enzyme: arginase [Agrobacterium tumefaciens], encoded by arcA (Atu6018); activated by Mn2+ (allosteric), L-arginine; inhibited by L-ornithine (competitive), agmatine, putrescine
   enzyme: arginase [Homo sapiens], encoded by ARG1 (P05089); activated by L-ornithine (allosteric), Mn2+ (allosteric); inhibited by L-lysine (competitive), D-octopine (noncompetitive), L-canavanine (noncompetitive), L-arginino-succinate (noncompetitive), L-homoarginine (competitive); located in cytoplasm
   enzyme: arginase [Arabidopsis thaliana], encoded by arginase (At4g08900)
   enzyme: arginase [Bacillus subtilis], encoded by rocF
   follows step 3
2. L-arginine + H+ => agmatine + CO2 (EC 4.1.1.19; ARGDECARBOX-RXN)
   enzyme: arginine decarboxylase [Pisum sativum], encoded by ADC (Q43075)
   enzyme: arginine decarboxylase [Pseudomonas aeruginosa], encoded by speA (PA4839)
   enzyme: arginine decarboxylase [Avena sativa], encoded by SPE1 (P22220)
   enzyme: arginine decarboxylase [Brassica juncea], encoded by MADC3 (Q9M617), MADC2 (Q9M618)
   enzyme: arginine decarboxylase, gene not recorded; cofactors: pyridoxal 5'-phosphate
   enzyme: arginine decarboxylase, degradative [Escherichia coli], encoded by adiA (b4117); cofactors: pyridoxal 5'-phosphate; inhibited by spermidine (competitive), a guanido compound (competitive), L-ornithine (competitive), L-lysine (competitive), a ureido compound (competitive); located in cytosol
   enzyme: arginine decarboxylase [Solanum lycopersicum], encoded by ADC (P49726)
   enzyme: pyruvoyl-dependent arginine decarboxylase, gene not recorded (protein arginine decarboxylase proenzyme cleavage product α subunit + arginine decarboxylase proenzyme cleavage product β subunit)
   enzyme: arginine decarboxylase, biosynthetic [Escherichia coli], encoded by speA (b2938); cofactors: pyridoxal 5'-phosphate, Mg2+; inhibited by α-difluoromethylarginine, (E)-α-monofluoromethyldehydroarginine, spermidine, α-monofluoromethylarginine, α-ethynylagmatine, α-monofluoromethylagmatine, α-allenylagmatine, putrescine (competitive); located in periplasm (sensu Gram-negative Bacteria)
   enzyme: arginine decarboxylase [Campylobacter jejuni], encoded by speA (A5KI48); cofactors: pyridoxal 5'-phosphate
   enzyme: arginine decarboxylase [Homo sapiens], encoded by ADC (Q96A70)
   enzyme: arginine decarboxylase [Bacillus subtilis], encoded by speA; located in cytosol
   enzyme: arginine decarboxylase [Thermococcus kodakarensis], encoded by pdaD
3. H2O + agmatine => urea + putrescine (EC 3.5.3.11; AGMATIN-RXN)
   enzyme: agmatinase [Bacillus subtilis], encoded by speB (BSU37490); cofactors: Mn2+
   enzyme: agmatinase [Homo sapiens], encoded by AGMAT (Q9BSE5); located in mitochondrion
   enzyme: agmatinase [Escherichia coli], encoded by speB (b2937); cofactors: Mn2+; inhibited by EDTA, EGTA, L-arginine (competitive), L-ornithine (noncompetitive); located in cytosol
4. S-adenosyl-L-methionine + H+ => S-adenosyl 3-(methylsulfanyl)propylamine + CO2 (EC 4.1.1.50; SAMDECARB-RXN)
   enzyme: adenosylmethionine decarboxylase [Bacillus subtilis], encoded by speH (BSU29010)
   enzyme: S-adenosylmethionine decarboxylase, gene not recorded (protein α cleavage product of SpeD + β cleavage product of SpeD); cofactors: pyruvate, Mg2+; activated by Fe3+, Al3+, Li+, Co2+, Fe2+, Ca2+, Mn2+; inhibited by 5'-(dimethylsulfonio)-5'-deoxyadenosine (competitive), Zn2+, 9-[6(RS)-8-diamino-5,6,7,8-tetradeoxy-β-D-ribo-octofuranosyl]-9H-purin-6-amine, cyanoborohydride, methylglyoxalbis(guanylhydrazone) (competitive), 9-[6(RS)-C-carboxamido-5,6,7-trideoxy-β-D-ribo-octofuranosyl]-9H-purin-6-amine, 9-[6(S),9-diamino-5,6,7,8,9-pentadeoxy-β-D-ribo-nonafuranosyl]-9H-purin-6-amine, 5'-[(3-aminopropyl)methylamino]-5'-deoxyadenosine, spermidine, 5'-[(3-aminopropyl)-amino]-5'-deoxyadenosine, borohydride, ethylglyoxalbis(guanylhydrazone) (competitive), 5'-(aminoiminomethyl)amino-5'-deoxyadenosine, S-adenosyl 3-(methylsulfanyl)propylamine (competitive), phenylhydrazine
   enzyme: S-adenosylmethionine decarboxylase, gene not recorded
   enzyme: S-adenosylmethionine decarboxylase, gene not recorded (protein S-adenosylmethionine decarboxylase, β chain + S-adenosylmethionine decarboxylase, α chain); activated by putrescine; inhibited by S-adenosyl 3-(methylsulfanyl)propylamine (competitive), methylglyoxalbis(guanylhydrazone), semicarbazide, brocresine
   enzyme: S-adenosylmethionine decarboxylase [Bacillus subtilis], encoded by speD
   enzyme: S-adenosylmethionine decarboxylase [Homo sapiens], encoded by AMD1
   enzyme: S-adenosylmethionine decarboxylase [Saccharomyces cerevisiae], encoded by SPE2
   enzyme: S-adenosylmethionine decarboxylase [Escherichia coli], encoded by speD
5. L-ornithine + H+ => putrescine + CO2 (EC 4.1.1.17; ORNDECARBOX-RXN)
   enzyme: ornithine decarboxylase [Homo sapiens], encoded by ODC1 (P11926); cofactors: pyridoxal 5'-phosphate
   enzyme: ornithine decarboxylase [Datura stramonium], encoded by ODC (P50134)
   enzyme: ornithine decarboxylase [Saccharomyces cerevisiae], encoded by SPE1 (YKL184W)
   enzyme: ornithine decarboxylase [Escherichia coli], encoded by speF (b0693); cofactors: pyridoxal 5'-phosphate; activated by ppGpp, GDP, pppGpp, GTP; located in cytosol
   enzyme: ornithine decarboxylase [Capsicum annuum], encoded by ODC (Q8S3N2)
   enzyme: ornithine decarboxylase [Solanum lycopersicum], encoded by odc (O22616)
   enzyme: ornithine decarboxylase, gene not recorded (protein ornithine decarboxylase subunit); inhibited by difluoromethylornithine (irreversible)
   enzyme: ornithine decarboxylase [Escherichia coli], encoded by speC (b2965); cofactors: pyridoxal 5'-phosphate; activated by GTP; inhibited by L-threonine 3-O-phosphate (noncompetitive), ppGpp, antizyme (noncompetitive), monofluoromethylputrescine, monofluoromethylornithine, putrescine (competitive), O-phospho-L-serine (noncompetitive), spermidine (competitive), O-phospho-L-tyrosine (noncompetitive); located in cytosol
   enzyme: ornithine decarboxylase [Pseudomonas aeruginosa], encoded by speC
6. putrescine + S-adenosyl 3-(methylsulfanyl)propylamine <=> H+ + spermidine + S-methyl-5'-thioadenosine (EC 2.5.1.16; SPERMIDINESYN-RXN)
   enzyme: spermidine synthase [Homo sapiens], encoded by SRM (P19623)
   enzyme: spermidine synthase [Escherichia coli], encoded by speE (b0121); inhibited by spermidine, p-hydroxymercuribenzoate, S-adenosyl-1,8-diamino-3-thiooctane, N-ethylmaleimide, dicyclohexylamine; located in cytosol
   enzyme: spermidine synthase [Saccharomyces cerevisiae], encoded by SPE3 (YPR069C)
   enzyme: spermidine synthase, gene not recorded
   enzyme: spermidine synthase [Bacillus subtilis], encoded by speE
   follows step 4, 3
7. L-lysine + H+ => cadaverine + CO2 (EC 4.1.1.18; LYSDECARBOX-RXN)
   enzyme: L-lysine decarboxylase, gene not recorded; cofactors: pyridoxal 5'-phosphate; activated by Fe2+
   enzyme: L-lysine decarboxylase [Selenomonas ruminantium], encoded by ldc (O50657); inhibited by DL -α-difluoromethyllysine (competitive), difluoromethylornithine (competitive)
   enzyme: lysine decarboxylase [Escherichia coli], encoded by ldcC (b0186); cofactors: pyridoxal 5'-phosphate; inhibited by pppGpp, ppGpp, putrescine, spermidine; located in cytosol
   enzyme: L-lysine decarboxylase [Aliivibrio salmonicida], encoded by bibA (B6EP92)
   enzyme: L-lysine decarboxylase, gene not recorded
   enzyme: L-lysine decarboxylase [Streptomyces coelicolor], encoded by desA (Q9L072); cofactors: pyridoxal 5'-phosphate
   enzyme: L-lysine decarboxylase, gene not recorded; cofactors: pyridoxal 5'-phosphate
   enzyme: lysine decarboxylase [Escherichia coli], encoded by cadA (b4131); cofactors: pyridoxal 5'-phosphate; inhibited by ppGpp, 6-aminohexanoate (competitive); located in cytosol
   enzyme: lysine decarboxylase [Streptomyces pilosus], encoded by desA
8. cadaverine + S-adenosyl 3-(methylsulfanyl)propylamine => H+ + aminopropylcadaverine + S-methyl-5'-thioadenosine (EC 2.5.1.-; RXN0-5217)
   enzyme: aminopropylcadaverine synthase [Escherichia coli], encoded by speE (b0121); located in cytosol
   follows step 4

Genes (32): ARG2, CAR1, arcA, ARG1, arginase, rocF, ADC, speA, SPE1, MADC3, adiA, MADC2, pdaD, speB, AGMAT, speH, speD, AMD1, SPE2, ODC1, ODC, speF, odc, speC, SRM, speE, SPE3, ldc, ldcC, bibA, desA, cadA

Identifier: POLYAMSYN-PWY
Synonyms: spermidine biosynthesis; putrescine biosynthesis; polyamine biosynthesis I; aminopropylcadaverine biosynthesis
Pathway class: Amide, Amidine, Amine, and Polyamine Biosynthesis
Part of: superpathway of arginine and polyamine biosynthesis
Sub-pathways: cadaverine biosynthesis; aminopropylcadaverine biosynthesis; spermidine biosynthesis I; putrescine biosynthesis III; putrescine biosynthesis I
Linked pathways: S-adenosyl-L-methionine -> S-adenosyl-L-methionine biosynthesis; L-lysine -> L-lysine biosynthesis I; L-arginine -> L-arginine biosynthesis I (via L-ornithine); L-ornithine -> L-ornithine biosynthesis I
Expected taxonomic range: Bacteria
Key reactions: aminopropylcadaverine synthase
